Regulator: ZNF652 (zinc finger protein 652)
Species: Homo sapiens
Database: CollecTRI2
Regulator class: DNA-binding transcription factor
Content: signed links from curated resources and from text mining of abstracts (ExTRI2); counts in brackets are statements of an increase or a decrease

Activated targets (1):
- SMAD5 (SMAD family member 5): ExTRI2; PMID 34926705

Repressed targets (10):
- TGFB2 (transforming growth factor beta 2): ExTRI2; PMID 22797073
- TGFBR2 (transforming growth factor beta receptor 2): ExTRI2; PMID 22797073
- TCF12 (transcription factor 12): ExTRI2 (0 up, 2 down); PMID 18456661
- MIR302E (microRNA 302e): ExTRI2; PMID 35667544
- MIR3666 (microRNA 3666): ExTRI2; PMID 34926705
- CD274 (CD274 molecule): ExTRI2 (0 up, 3 down); PMID 37906592
- SMAD2 (SMAD family member 2): ExTRI2; PMID 22797073
- EGFR (epidermal growth factor receptor): ExTRI2; PMID 22797073
- TGFB1 (transforming growth factor beta 1): ExTRI2; PMID 22797073
- VIM (vimentin): ExTRI2; PMID 22797073

Targets with no sign in the literature, given a negative sign by the database's default rules (2):
- AR (androgen receptor): ExTRI2; PMID 20204290
- TLR4 (toll like receptor 4): ExTRI2; PMID 35667544
